Caption: Diagram from the KEGG pathway analysis database produced by DAVID61. The red star indicates TAL1 (EC 2.2.1.2). The diagram shows the involvement of transaldolase 1 in the pentose phosphate pathway.
Paper: Proteomic and Systems Biology Analysis of the Monocyte Response to Coxiella burnetii Infection. Matt Shipman, et al. PLoS One. 2013;8(8):e69558. PMC3749201, Figure 5
Pathway figure: Proteomic and Systems Biology Analysis of the Monocyte Response to Coxiella burnetii Infection
